Vepoloxamer (USAN)
KEGG drug D10680

## Properties
* Formula: (C3H6O. C2H4O)n

## Efficacy
* Anti-inflammatory, Antithrombotic

## Comment
* Rheologic agent to lower blood viscosity and improve micro vascular blood flow

## Cross-references
* CAS: 9003-11-6
* PubChem: 254741641
